Ortholog: linearmycin/streptolysin S transport system permease protein
KEGG ortholog K25143
Symbol: lnrM, sagH

Functional classification
* KEGG Orthology (KO) > Brite Hierarchies > Protein families: signaling and cellular processes > Transporters
* Transporters > ABC transporters, prokaryotic type > ABC-2 type and other transporters > Linearmycin/streptolysin S transporer

Genes in model organisms
* Bacillus subtilis subsp. subtilis 168: yfiM

Cross-references
* COG: COG0842
* TC: 3.A.1.105

References
* Stubbendieck RM and Straight PD. Linearmycins Activate a Two-Component Signaling System Involved in Bacterial Competition and Biofilm Morphology. J Bacteriol 199:e00186-17 (2017) doi:10.1128/JB.00186-17
* Yamamoto H et al. The Bacillus subtilis chromosome region near 78 degrees contains the genes encoding a new two-component system, three ABC transporters and a lipase. Gene 181:147-51 (1996) PMID:8973323
* Datta V et al. Mutational analysis of the group A streptococcal operon encoding streptolysin S and its virulence role in invasive infection. Mol Microbiol 56:681-95 (2005) doi:10.1111/j.1365-2958.2005.04583.x
